Organisms with evidence: Arabidopsis thaliana
Source: PlantCyc 17.0

Reaction steps:
1. 1,4-dihydroxy-2-naphthoate + an oxidized electron carrier => 2-carboxy-1,4-naphthoquinone + a reduced two electron carrier
   no enzyme is linked to this step in the database
2. 2-carboxy-1,4-naphthoquinone + phytyl pyrophosphate + H+ => demethylphylloquinone + pyrophosphate + CO2 (EC 2.5.1.130)
   enzyme: DHNA phytyl transferase [Arabidopsis thaliana], encoded by ABC4 (AT1G60600); evidence: PMID 15686525, 10722690. Note: A cDNA encoding the DHNA phytyltransferase (ABC4) was isolated from Arabidopsis thaliana catalyzing the prenylation of 1,4-dihydroxy-2-naphtoic acid (DHNA) to form demethylphylloquinone. An Arabidopsis T-DNA mutant was used to confirm the gene locus (At1g60600). The phylloquinone deficient plant had pale-green leaves containing smaller chloroplasts with a distorted thylakoid structure. In addition the mutant plant lacked PS I and showed partial defects of PS II due to a significant decrease of plastoquinone. This has been discussed as the reason that in contrast to Synechocystis sp. PCC6803 the recruitment of plastoquinone into the A1 site of PS I did not occur in the Arabidopsis mutant. The re-insertion of the gene (ABC4) complemented the mutant plant and restored the wild type appearance.
3. demethylphylloquinone + NADPH + H+ => demethylphylloquinol + NADP+ (EC 1.6.5.12)
   no enzyme is linked to this step in the database
4. S-adenosyl-L-methionine + demethylphylloquinol => phylloquinol + S-adenosyl-L-homocysteine + H+ (EC 2.1.1.329)
   enzyme: 2-phytyl-1,4-naphthoquinone methyltransferase [Arabidopsis thaliana], encoded by AT1G23360; located in chloroplast; evidence: PMID 17082184. Note: This enzyme was originally uncovered based on sequence similarity to the menG enzyme that performs the same function in E.coli. Expression of this gene restored the ability of the Synechocystis menG (sll1653) knock-out mutant to produce phylloquinone. And, studies of an Arabidopsis meng mutant showed that levels of the substrate, 2-phytyl-1,4-naphthoquinone, increased in the mutant background, whereas levels of the product, phlloquinone, decreased, further confirming the activity of this enzyme. Arabidopsis plants lacking this enzymatic function appear to have fewer Photosystem I reaction centers under high light and reduced Photosystem II quantum yield.

Genes (2): ABC4, AT1G23360

This is the pathway phylloquinol biosynthesis

Identifier: PWY-5027
Pathway class: Vitamin Biosynthesis; Phylloquinol Biosynthesis
Part of: superpathway of phylloquinol biosynthesis
References: PMID 8626063, 15686525, 10722690, 11772039, 11470786, 15681848

Summary:
General background: Phylloquinone (vitamin K1, 2-methyl-3-phytyl-1,4-naphthoquinone) acts as the electron transfer cofactor A1 of photosystem I (PS I) in higher plants and cyanobacteria. In microbial organisms a very similar compound menaquinone (menaquinol-8 biosynthesis) plays an essential role in several anaerobic electron transport systems [PMID 8626063]. The chemical structure of menaquinone (vitamin K2) exhibits a partly unsaturated predominantly C-40 side chain whereas phylloquinone consists of a mostly saturated, C-20 phytyl side chain [PMID 15686525]. The biosynthesis of phylloquinone was studied in detail in the cyanobacteria Synechocystis sp. PCC 6803 and the genes encoding enzymes of this pathway were identified by comparison with genes encoding enzymes of the menaquinone biosynthetic pathway in Escherichia coli [PMID 8626063]. With the isolation and functional confirmation of the homolog genes in Synechocystis encoding for phytyl transferase, 1,4-dihydroxy-2-naphthoate synthase [PMID 10722690], 2-phytyl-1,4-naphthoquinone methyltransferase [PMID 11772039], SHCHC synthase and o-succinylbenzoic acid-CoA synthase most of the enzymatic steps of the phylloquinone bisoynthesis have been determined and proven to be highly identical with those in the menaquinone biosynthesis. The biosynthesis of certain components of the multienzyme complex PS I of cyanobacteria and plants such as phylloquinone have been found to follow analogous routes including corresponding enzymatic activities which reflects the function and phylogenetic origin of PS I in photosynthetic species. About the pathway: The enzymatic steps involved in the biosynthesis of phylloquinone in cyanobacteria and plants are almost identical to the biosynthetic route leading to the microbial complement menaquinone. However, it has been demonstrated in cell suspensions of Galium mollugo that the formation of the key intermediate 1,4-dihydroxy-2-naphtoate (DHNA) preferably occurs via 4-(2'-carboxyphenyl)-4-oxobutyryl CoA. The o-succinylbenzoate CoA ligase catalyzes the attachment of the CoA to the C1 of the side chain of o-succinylbenzoate (OSB), creating the "aliphatic" variant of o-succinylbenzoate-CoA instead of forming the "aromatic" isomer where the CoA ester is attached to the aromatic carboxyl group. The following reaction, the prenylation of DHNA is the discernible step between phylloquinone and menaquinone biosynthesis. The DHNA phytyltransferase catalyzes the attachment of a C-20 phytyl side chain leading to demethylphylloquinone [PMID 15686525], whereas the microbial DHNA octaprenyltransferase attaches a C-40 side chain forming demethylmenaquinone-8. It has been found that phylloquinone is not absolutely required for efficient electron transfer in PS I [PMID 10722690]. In Synechocystis sp. PCC 6803 benzoquinones such as plastoquinone-9, usually acting as secondary electron acceptor in PS II [PMID 11470786] [PMID 15681848] can efficiently replace phylloquinone in the A1-site of PS I as a one-electron cofactor. However, as shown in an Arabidopsis mutant the deficiency of phylloquinone causes distortions in the thylakoid structure of chloroplasts, may abolish PS I and affects the functionality of PS II [PMID 15686525].
